# L-glutamate(1-)
Type: small molecule
Organism: Homo sapiens
Identifier: CHEBI:29985

Curated causal relations that act on it:
ASNS (Asparagine synthetase [glutamine-hydrolyzing]) up-regulates the quantity of L-glutamate(1-) (small molecule) by chemical modification.
  Evidence (PMID 29084849; Homo sapiens): Asparagine synthetase (ASNS) converts aspartate and glutamine to asparagine and glutamate in an ATP-dependent reaction. ASNS is present in most, if not all, mammalian organs, but varies widely in basal expression. Human ASNS activity is highly responsive to cellular stress, primarily by increased transcription from a single gene located on chromosome 7.

CAD (Multifunctional protein CAD) up-regulates the quantity of L-glutamate(1-) (small molecule) by chemical modification.
  Evidence (PMID 28552578; Homo sapiens): CAD is a 243 kDa polypeptide formed by the fusion of four enzymatic domains that initiate the de novo biosynthesis of pyrimidine nucleotides . The first two domains, glutaminase (GLN) and carbamoyl phosphate synthetase (CPS-II), initiate the pathway, catalyzing the formation of carbamoyl phosphate (CP) from bicarbonate, glutamine, and two ATP molecules. Next, the labile CP is partially channeled to the C-terminal aspartate transcarbamoylase (ATC) domain where it reacts with aspartate to form carbamoyl aspartate. Then, carbamoyl aspartate is condensated to dihydroorotate, the cyclic precursor of the pyrimidine ring, by the dihydroorotase (DHO), a Zn metalloenzyme fused between CPS and ATC domains.

GFPT1 (Glutamine--fructose-6-phosphate aminotransferase [isomerizing] 1) up-regulates the quantity of L-glutamate(1-) (small molecule) by chemical modification.
  Evidence (PMID 21310273; Homo sapiens): GFPT1 catalyzes the transfer of an amino group from glutamine onto fructose-6-phosphate, yielding glucosamine-6-phosphate (GlcN-6-P) and glutamate. This transamidase reaction has been identified as the first and rate-limiting step of the hexosamine biosynthesis pathway, which is the obligatory source of essential amino sugars for the synthesis of glycoproteins, glycolipids, and proteoglycans

GLS (Glutaminase kidney isoform, mitochondrial) up-regulates the quantity of L-glutamate(1-) (small molecule) by chemical modification.
  Evidence (PMID 22049910; Homo sapiens): Glutaminase (GLS1/2) catalyzes the conversion of L-glutamine to L-glutamate and ammonia.

GLS2 (Glutaminase liver isoform, mitochondrial) up-regulates the quantity of L-glutamate(1-) (small molecule) by chemical modification.
  Evidence (PMID 22049910; Homo sapiens): Glutaminase (GLS1/2) catalyzes the conversion of L-glutamine to L-glutamate and ammonia.

GMPS (GMP synthase [glutamine-hydrolyzing]) up-regulates the quantity of L-glutamate(1-) (small molecule) by chemical modification.
  Evidence (PMID 6698284; Homo sapiens): The de novo synthesis of guanosine monophosphate (GMP) involves the oxidation of inosine monophosphate (IMP) to xanthosine monophosphate (XMP) followed by amination to GMP. This latter reaction is catalyzed by GMP synthetase. (XMP: I.-glutamine amidoligase (AMP) EC 6.3.5.2).

GOT1 (Aspartate aminotransferase, cytoplasmic) up-regulates the quantity of L-glutamate(1-) (small molecule) by chemical modification.
  Evidence (PMID 26003525; Homo sapiens): Glutamate oxaloacetate transaminase (GOT) catalyzes the reversible reaction of l-aspartate and α-ketoglutarate into oxaloacetate and L-glutamate and plays a key role in carbon and nitrogen metabolism in all organisms. In human tissues, GOTs are pyridoxal 5'-phosphate-dependent (PLP) enzymes which exist in cytoplasm and mitochondrial forms, GOT1 and GOT2, respectively. GOT1 expression correlates with the growth of several tumors because cancer cells can utilize the amino acid glutamine to fuel anabolic processes, and therefore, GOT1 represents a new therapeutic target in cancer.

GOT2 (Aspartate aminotransferase, mitochondrial) up-regulates the quantity of L-glutamate(1-) (small molecule) by chemical modification.
  Evidence (PMID 31422819; Homo sapiens): This is a pyridoxal 5′-phosphate (PLP)-dependent enzyme that exists as cytosolic (GOT1) and intramitochondrial (GOT2) isoforms. Both isoforms catalyze the reversible interconversion of oxaloacetate and glutamate into aspartate and α-ketoglutarate. These enzymes are part of the malate-aspartate shuttle (MAS), a key player in intracellular NAD(H) redox homeostasis (Figure 1).

NAALAD2 (N-acetylated-alpha-linked acidic dipeptidase 2) up-regulates the quantity of L-glutamate(1-) (small molecule) by chemical modification.
  Evidence (PMID 10085079; Homo sapiens): The neuropeptide N-acetyl-L-aspartate-L-glutamate (NAAG)1 is expressed both in the central nervous system and in the periphery. Hydrolysis of the neuropeptide N-acetyl-L-aspartyl-L-glutamate (NAAG) by N-acetylated alpha-linked acidic dipeptidase (NAALADase) to release glutamate may be important in a number of neurodegenerative disorders in which excitotoxic mechanisms are implicated.

PPAT (Amidophosphoribosyltransferase) up-regulates the quantity of L-glutamate(1-) (small molecule) by chemical modification.
  Evidence (PMID 9914248; Homo sapiens): Glutamine PRPP amidotransferase (GPATase) catalyzes the first step of de novo purine biosynthesis, the conversion of 5-phosphoribosyl-(~)l-pyrophosphate (PRPP) to 5-phosphoribosyl-([3)l-amine (PRA). The nitrogen source for the reaction is the amide group of glutamine.

5'-xanthylic acid (small molecule) up-regulates the quantity of L-glutamate(1-) (small molecule) as its precursor.
  Evidence (PMID 6698284; Homo sapiens): The de novo synthesis of guanosine monophosphate (GMP) involves the oxidation of inosine monophosphate (IMP) to xanthosine monophosphate (XMP) followed by amination to GMP. This latter reaction is catalyzed by GMP synthetase. (XMP: I.-glutamine amidoligase (AMP) EC 6.3.5.2).

Ac-Asp-Glu(3-) (small molecule) up-regulates the quantity of L-glutamate(1-) (small molecule) as its precursor.
  Evidence (PMID 10085079; Homo sapiens): The neuropeptide N-acetyl-L-aspartate-L-glutamate (NAAG)1 is expressed both in the central nervous system and in the periphery. Hydrolysis of the neuropeptide N-acetyl-L-aspartyl-L-glutamate (NAAG) by N-acetylated alpha-linked acidic dipeptidase (NAALADase) to release glutamate may be important in a number of neurodegenerative disorders in which excitotoxic mechanisms are implicated.

D-fructofuranose 6-phosphate(2-) (small molecule) up-regulates the quantity of L-glutamate(1-) (small molecule) as its precursor.
  Evidence (PMID 21310273; Homo sapiens): GFPT1 catalyzes the transfer of an amino group from glutamine onto fructose-6-phosphate, yielding glucosamine-6-phosphate (GlcN-6-P) and glutamate. This transamidase reaction has been identified as the first and rate-limiting step of the hexosamine biosynthesis pathway, which is the obligatory source of essential amino sugars for the synthesis of glycoproteins, glycolipids, and proteoglycans

L-aspartate(1-) (small molecule) up-regulates the quantity of L-glutamate(1-) (small molecule) as its precursor.
  Evidence (PMID 29084849; Homo sapiens): Asparagine synthetase (ASNS) converts aspartate and glutamine to asparagine and glutamate in an ATP-dependent reaction. ASNS is present in most, if not all, mammalian organs, but varies widely in basal expression. Human ASNS activity is highly responsive to cellular stress, primarily by increased transcription from a single gene located on chromosome 7.
  Evidence (PMID 26003525; Homo sapiens): Glutamate oxaloacetate transaminase (GOT) catalyzes the reversible reaction of l-aspartate and α-ketoglutarate into oxaloacetate and L-glutamate and plays a key role in carbon and nitrogen metabolism in all organisms. In human tissues, GOTs are pyridoxal 5'-phosphate-dependent (PLP) enzymes which exist in cytoplasm and mitochondrial forms, GOT1 and GOT2, respectively. GOT1 expression correlates with the growth of several tumors because cancer cells can utilize the amino acid glutamine to fuel anabolic processes, and therefore, GOT1 represents a new therapeutic target in cancer.
  Evidence (PMID 31422819; Homo sapiens): This is a pyridoxal 5′-phosphate (PLP)-dependent enzyme that exists as cytosolic (GOT1) and intramitochondrial (GOT2) isoforms. Both isoforms catalyze the reversible interconversion of oxaloacetate and glutamate into aspartate and α-ketoglutarate. These enzymes are part of the malate-aspartate shuttle (MAS), a key player in intracellular NAD(H) redox homeostasis (Figure 1).

L-glutamine zwitterion (small molecule) up-regulates the quantity of L-glutamate(1-) (small molecule) as its precursor.
  Evidence (PMID 28552578; Homo sapiens): CAD is a 243 kDa polypeptide formed by the fusion of four enzymatic domains that initiate the de novo biosynthesis of pyrimidine nucleotides . The first two domains, glutaminase (GLN) and carbamoyl phosphate synthetase (CPS-II), initiate the pathway, catalyzing the formation of carbamoyl phosphate (CP) from bicarbonate, glutamine, and two ATP molecules. Next, the labile CP is partially channeled to the C-terminal aspartate transcarbamoylase (ATC) domain where it reacts with aspartate to form carbamoyl aspartate. Then, carbamoyl aspartate is condensated to dihydroorotate, the cyclic precursor of the pyrimidine ring, by the dihydroorotase (DHO), a Zn metalloenzyme fused between CPS and ATC domains.
  Evidence (PMID 22049910; Homo sapiens): Glutaminase (GLS1/2) catalyzes the conversion of L-glutamine to L-glutamate and ammonia.
  Evidence (PMID 6698284; Homo sapiens): The de novo synthesis of guanosine monophosphate (GMP) involves the oxidation of inosine monophosphate (IMP) to xanthosine monophosphate (XMP) followed by amination to GMP. This latter reaction is catalyzed by GMP synthetase. (XMP: I.-glutamine amidoligase (AMP) EC 6.3.5.2).
  Evidence (PMID 8106516; Homo sapiens): Two Genes for de Novo Purine Nucleotide Synthesis on Human Chromosome 4 Are Closely Linked and Divergently Transcribed"
  Evidence (PMID 21310273; Homo sapiens): GFPT1 catalyzes the transfer of an amino group from glutamine onto fructose-6-phosphate, yielding glucosamine-6-phosphate (GlcN-6-P) and glutamate. This transamidase reaction has been identified as the first and rate-limiting step of the hexosamine biosynthesis pathway, which is the obligatory source of essential amino sugars for the synthesis of glycoproteins, glycolipids, and proteoglycans
  Evidence (PMID 29084849; Homo sapiens): Asparagine synthetase (ASNS) converts aspartate and glutamine to asparagine and glutamate in an ATP-dependent reaction. ASNS is present in most, if not all, mammalian organs, but varies widely in basal expression. Human ASNS activity is highly responsive to cellular stress, primarily by increased transcription from a single gene located on chromosome 7.

GAD1 (Glutamate decarboxylase 1) down-regulates the quantity of L-glutamate(1-) (small molecule) by chemical modification.
  Evidence (PMID 32041144; Homo sapiens): Glutamate decarboxylase (GAD; EC 4.1.1.15) is a unique pyridoxal 5-phosphate (PLP)-dependent enzyme that specifically catalyzes the decarboxylation of L-glutamic acid to produce γ-aminobutyric acid (GABA), which exhibits several well-known physiological functions.

GAD2 (Glutamate decarboxylase 2) down-regulates the quantity of L-glutamate(1-) (small molecule) by chemical modification.
  Evidence (PMID 32041144; Homo sapiens): Glutamate decarboxylase (GAD; EC 4.1.1.15) is a unique pyridoxal 5-phosphate (PLP)-dependent enzyme that specifically catalyzes the decarboxylation of L-glutamic acid to produce γ-aminobutyric acid (GABA), which exhibits several well-known physiological functions.

GLUL (Glutamine synthetase) down-regulates the quantity of L-glutamate(1-) (small molecule) by chemical modification.
  Evidence (PMID 30158707; Homo sapiens): Glutamine synthetase, encoded by the gene GLUL, is an enzyme that converts glutamate and ammonia to glutamine. certain cell types express glutamine synthetase (GS; also called glutamate-ammonia ligase; GLUL), the enzyme capable of de novo glutamine production from glutamate and ammonia in an ATP and Mg2+/Mn2+ requiring reaction.

GOT1 (Aspartate aminotransferase, cytoplasmic) down-regulates the quantity of L-glutamate(1-) (small molecule) by chemical modification.
  Evidence (PMID 26003525; Homo sapiens): Glutamate oxaloacetate transaminase (GOT) catalyzes the reversible reaction of l-aspartate and α-ketoglutarate into oxaloacetate and L-glutamate and plays a key role in carbon and nitrogen metabolism in all organisms. In human tissues, GOTs are pyridoxal 5'-phosphate-dependent (PLP) enzymes which exist in cytoplasm and mitochondrial forms, GOT1 and GOT2, respectively. GOT1 expression correlates with the growth of several tumors because cancer cells can utilize the amino acid glutamine to fuel anabolic processes, and therefore, GOT1 represents a new therapeutic target in cancer.

GOT2 (Aspartate aminotransferase, mitochondrial) down-regulates the quantity of L-glutamate(1-) (small molecule) by chemical modification.
  Evidence (PMID 31422819; Homo sapiens): This is a pyridoxal 5′-phosphate (PLP)-dependent enzyme that exists as cytosolic (GOT1) and intramitochondrial (GOT2) isoforms. Both isoforms catalyze the reversible interconversion of oxaloacetate and glutamate into aspartate and α-ketoglutarate. These enzymes are part of the malate-aspartate shuttle (MAS), a key player in intracellular NAD(H) redox homeostasis (Figure 1).